3,4,5,3',4'-pentachlorobiphenyl
Micropterus salmoides, Comparative Toxicogenomics Database, MeSH C023035

3,4,5,3',4'-pentachlorobiphenyl results in decreased expression of mRNA:
- RPL24, RPS19 (PMID 20589742)
- GAD2 (PMID 19781795)

3,4,5,3',4'-pentachlorobiphenyl results in increased expression of mRNA:
- CWC22, THOC2 (PMID 20589742)
